Curated chemical-gene interactions, Comparative Toxicogenomics Database
Organism: Danio rerio

Effects on cell and tissue processes:
- the compound results in decreased hatching, in Ovum (PMID 39477463)
- the compound results in increased positive regulation of catalase activity, in Body Regions (PMID 39477463)
- the compound results in increased positive regulation of reactive oxygen species biosynthetic process, in Body Regions (PMID 39477463)
- the compound results in increased positive regulation of superoxide dismutase activity, in Body Regions (PMID 39477463)
- the compound results in decreased spinal cord motor neuron differentiation, in Ovum (PMID 39477463)
- the compound results in decreased swimming behavior, in Body Regions (PMID 39477463)

Compound: N'-((3Z)-1-(1-hexyl)-2-oxo-1,2-dihydro-3H-indol-3-ylidene)benzohydrazide (MeSH C550670)
